nitric oxide binding enabled by thap4 (D. rerio)
Organism: Danio rerio
Type: Gene Ontology causal activity model

Activities:
1. nitric oxide binding, enabled by thap4 [direct assay: PMID 36150290]

Gene products: thap4